iECO103_1326: Phenylalanine Metabolism
Organism: Escherichia coli O103:H2 str. 12009
1 reaction and 5 genes.

1. Phenylacetyl-CoA oxygenase/reductase (PHACOAOR)
   Hydrogen + O2 + Phenylacetyl-CoA -> 1,2-Dihydroxy-1,2-dihydrophenylacetyl-CoA  (cytosol)
   Genes: paaC and paaE and paaB and paaD and paaA

Genes: paaC, paaE, paaB, paaD, paaA